Type: synthetic organic, approved drug

Targets:
- COX-1 [PTGS1] (inhibitor, inhibition, non-selective; pIC50 5.5; human; PMID 9057869)
- COX-2 [PTGS2] (inhibitor, inhibition, non-selective; pIC50 5.6; human; PMID 9057869)

Ligand: naproxen